Reaction: UDP + 1-16:0-2-18:2-digalactosyldiacylglycerol = UDP-alpha-D-galactose + 1-18:1-2-16:2-monogalactosyldiacylglycerol
Not balanced or not checked.

The same reaction in each source database:
- ModelSEED: UDP-galactose + 2 H+ + 1-(9Z-octadecenoyl)-2-(7Z,10Z-hexadecadienoyl)-3-O-beta-D-galactosyl-sn-glycerol = UDP + 1-16:0-2-18:2-digalactosyldiacylglycerol

Names: Digalactosyldiacylglycerol synthase; RXN-1225.c.chlamyexp.CPD-8077_CPD-8163; digalactosyldiacylglycerol synthase
EC numbers: 2.4.1.241 (digalactosyldiacylglycerol synthase)
Source identifiers: ModelSEED rxn38952
MetaNetX MNXR182642
